chymostatin
Homo sapiens, Comparative Toxicogenomics Database, MeSH C002101

Chymostatin results in decreased activity of protein:
- KLK8 (PMID 16800733)

Interactions in context:
- chymostatin inhibits the reaction [KRAS protein mutant form results in increased expression of AGT protein] (PMID 33380422)
- [Lisinopril co-treated with chymostatin] affects the metabolism of AGT protein (PMID 27649628)
- [[Lisinopril co-treated with chymostatin] affects the metabolism of AGT protein] which results in decreased abundance of Angiotensin II (PMID 27649628)
- chymostatin inhibits the reaction [KRAS protein mutant form results in increased expression of CDKN1A protein] (PMID 33380422)
- chymostatin inhibits the reaction [KRAS protein mutant form results in increased expression of CDKN2A protein] (PMID 33380422)

Effects on cell and tissue processes:
- chymostatin inhibits the reaction [KRAS protein mutant form results in increased beta-galactosidase activity], in Bronchi, Epithelial Cells (PMID 33380422)
